Bispecific Antibodies: A Novel Approach for the Treatment of Solid Tumors
Bispecific Antibodies: A Novel Approach for the Treatment of Solid Tumors. Luigi Liguori, et al. Pharmaceutics. 2022 Nov;14(11):2442. PMC9694302, F3

Targeting effector cells with bsAbs for cancer therapy. (a) Illustration of bsAb mechanisms of action. Binding of bsAbs to their targets initiates downstream signaling pathway activation that results in (A) cancer cell growth blockade, (B) cancer cell apoptosis induction by cytotoxic T cells, (C) cancer cell apoptosis induction by ADCC (Antibody-Dependent Cell Cytotoxicity) followed by T-cell expansion (panel on the left) as well as by granzyme and perforin release from Natural Killer cells (panel on the right), (D) cancer cell apoptosis induction by ADC (Antibody–Drug Conjugated) which mediates target drug delivery (up illustration), pro-survival receptor blockade (middle illustration) and ADCC (bottom illustration). (b) Structure and mechanism of action of Blinatumomab. TME: Tumor microenvironment.
